Text mining of the figure suggests these Homo sapiens genes: CXCL10, JAK2, JAK1, STAT1, STAT3, NDUFA13, SOCS1, STAT6, MCL1, BECN1, SYVN1, CXCR3, GSS, GPX4, SLC7A11, ARPC1A

Caption: The regulation of ferroptosis by JAK/STAT signaling pathways, focusing on the roles of different STAT proteins, including STAT1, STAT3, and STAT6, in modulating ferroptosis through pathways like SLC7A11 and GPX4 (Amino acid metabolism). STAT1 and ferroptosis: Upon activation by interferon-γ (IFN-γ), the JAK1/2-STAT1 pathway downregulates the cystine-glutamate antiporter (System Xc−), reducing cystine uptake and leading to GSH depletion. This suppression of the GSH/GPX4 axis results in increased lipid peroxidation and ferroptosis, contributing to cell death in diseases such as SS AMD. STAT3 and ferroptosis: The IL-6/JAK2/STAT3 pathway plays a crucial role in regulating ferroptos is resistance across various cancers, including RCC and HNSCC. IL-6 activates STAT3, promoting the transcription of SLC7A11, which enhances cystine uptake and GSH synthesis, thereby inhibiting ferroptosis. Additionally, the SHP-1/STAT3/SLC7A11 axis regulates the MCL1-BECN1 interaction, impacting ferroptosis in HCC and NSCLC. ARPC1A, transcriptionally regulated by STAT3, also inhibits ferroptosis in prostate cancer by reducing GPX4 and SLC7A11 expression, facilitating tumor progression. STAT6 and ferroptosis: In conditions such as asthma and ALI, IL-13 activates the JAK2/STAT6 pathway, which promotes the degradation of SLC7A11 via SOCS1, leading to increased ferroptosis in airway epithelial cells. Furthermore, STAT6 inhibits P53 acetylation, thereby enhancing SLC7A11 expression, which mitigates ferroptosis during lung injury
Paper: JAK/STAT signaling as a key regulator of ferroptosis: mechanisms and therapeutic potentials in cancer and diseases. Yimeng Dai, et al. Cancer Cell Int. 2025;25(NA). PMC11889932, F3
Pathway figure: Regulation of ferroptosis by JAK/STAT signaling pathways, focusing on the roles of different STAT proteins, including STAT1, STAT3, and STAT6, in modulating ferroptosis through pathways like SLC7A11 and GPX4 (Amino acid metabolism)
